Organism: Arabidopsis thaliana
Source: miRTarBase

Repressed targets (2):
- ARF17, auxin response factor 17: 5'RACE (Functional MTI (Weak)), PMID 12586064
- ARF10, auxin response factor 10: 5'RACE (Functional MTI (Weak)), PMID 12586064

microRNA: ath-miR160b
